Relations of Homo sapiens ZC3H8 in PhosphoSitePlus, through Pathway Commons

ZC3H8 has its phosphorylation controlled by CSNK2A1 [PMID 18669648, 19690332, 21983960, 22115753, 22617229, 23186163 and 6 more].